piperidine
Rattus norvegicus, Comparative Toxicogenomics Database, MeSH C032727

Piperidine analog results in decreased activity of protein:
- Srd5a1, Srd5a2 (PMID 10896124)

Effects on cell and tissue processes:
- [1,2-bis(2,4,6-tribromophenoxy)ethane affects cellular metabolic process] which results in increased abundance of piperidine, in Serum (PMID 38969211)
